17-4-hydroxyphenylheptadecanoyl-PpsAE (cpd36737) in ModelSEED biochemistry

formula C37H62N3O10PR2S, charge 0; SMILES *[NH2+][C@@H](COP(=O)([O-])OCC(C)(C)[C@@H](O)C(=O)NCCC(=O)NCCSC(=O)CCCCCCCCCCCCCCCCc1ccc(O)cc1)C(*)=O

Synonyms: O-(S-17-(4-hydroxyphenyl)-heptadecanoylpantetheine-4'-phosphoryl)serine residue; a 17-(4-hydroxyphenyl)heptadecanoyl-[(phenol)carboxyphthiodiolenone synthase]

MetaCyc 17-4-hydroxyphenylheptadecanoyl-PpsAE; ChEBI 133300

Formed in:
- ACP + 17-(4-hydroxyphenyl)heptadecanoyl adenylate <=> AMP + H+ + 17-4-hydroxyphenylheptadecanoyl-PpsAE (rxn42924)
- ATP + ACP + 17-(4-hydroxyphenyl)heptadecanoate <=> PPi + AMP + 17-4-hydroxyphenylheptadecanoyl-PpsAE (rxn48298)
Consumed in:
- 5 NADPH + 10 H+ + 3 Malonyl-CoA + 17-4-hydroxyphenylheptadecanoyl-PpsAE <=> 2 H2O + 5 NADP + 5 CoA + 5 CO2 + phenolcarboxyphthiodiolenone-PpsAE-PKS (rxn46129)